Host Interactions of HIV factors

Organism: Homo sapiens
Source: Reactome R-HSA-162909

Like all viruses, HIV-1 must co-opt the host cell macromolecular transport and processing machinery. HIV-1 Vpr and Rev proteins play key roles in this co-optation. Efficient HIV-1 replication likewise requires evasion of APOBEC3G-mediated mutagenesis of reverse transcripts, a process mediated by the viral Vif protein.

Parent pathway: HIV Infection
Contains the pathways:
- Interactions of Tat with host cellular proteins
- APOBEC3G mediated resistance to HIV-1 infection
- Vif-mediated degradation of APOBEC3G
- Interactions of Rev with host cellular proteins
- Vpu mediated degradation of CD4
- Interactions of Vpr with host cellular proteins
- The role of Nef in HIV-1 replication and disease pathogenesis

Genes (sub-pathways included) (118): AAAS, ADRM1, AP1B1, AP1G1, AP1M1, AP1M2, AP1S1, AP1S2, AP1S3, AP2A1, AP2A2, AP2B1, AP2M1, AP2S1, APOBEC3G, ARF1, ATP6V1H, B2M, BANF1, BTRC, CCNT1, CD247, CD28, CD4, CD8B, CDK9, CUL5, DOCK2, ELMO1, ELOB, ELOC, FYN, HCK, HLA-A, HMGA1, KPNA1, KPNB1, LCK, NDC1, NPM1, NUP107, NUP133, NUP153, NUP155, NUP160, NUP188, NUP205, NUP210, NUP214, NUP35, NUP37, NUP42, NUP43, NUP50, NUP54, NUP58, NUP62, NUP85, NUP88, NUP93, NUP98, PACS1, PAK2, POM121, POM121C, PPIA, PSIP1, PSMA1, PSMA2, PSMA3, PSMA4, PSMA5, PSMA6, PSMA7, PSMB1, PSMB2, PSMB3, PSMB4, PSMB5, PSMB6, PSMB7, PSMC1, PSMC2, PSMC3, PSMC4, PSMC5, PSMC6, PSMD1, PSMD11, PSMD12, PSMD13, PSMD14, PSMD2, PSMD3, PSMD6, PSMD7, PSMD8, RAC1, RAE1, RAN, RANBP1, RANBP2, RANGAP1, RBX1, RCC1, RPS27A, SEC13, SEH1L, SEM1, SKP1, SLC25A4, SLC25A5, SLC25A6, TPR, UBA52, UBB, UBC, XPO1
HIV-1 M:B_HXB2R genes: gag, gag-pol, nef, rev, tat, vif, vpr, vpu
Human immunodeficiency virus 1 genes: EMBL:AF033819